Glycyrrhizic Acid
Macaca mulatta, Comparative Toxicogenomics Database, MeSH D019695

Effects on cell and tissue processes:
- Glycyrrhizic Acid results in decreased viral life cycle, in Kidney, Cell Line (PMID 15288617)
